SynGO synapse annotation of Plcb1
Organism: Mus musculus
Type: Gene Ontology causal activity model
Rationale: The authors investigate the role of PLC b1 in retrograde, endocannabinoid-mediated signalling in hippocampal neurons. They use paired recordings in culture, and stimulate with muscarinic receptor agonist oxo-M, which was previously shown to induce endocannabinoid-mediated inhibition of inhibitory transmission. In PLC-b1 knockout mice (PLCb1 -/-), oxo-M fails to suppres IPSC amplitude (Figure 2A). This is not due to a defect in presynaptic endocannabinoid receptors, since the synthetic cannabinoid 2-AG still induces IPSC suppression (Figure 2A). To demonstrate that this is a cell autonomous, postsynaptic effect, the authors superfuse the postsynaptic cell with various Ca2+ concentrations (PLCb1 requires Ca2+), and show that oxo-M does not suppress IPSCs at low intracellular calcium. Taken together, these data demonstrate that PLC b1 is required for transsynaptic, endocannabinoid-mediated signalling.. Experimental description: Cultured hippocampal neurons were prepared from newborn rats or mice (PLCβ1+/+ and PLCβ1-/-) (Kim et al., 1997) as described previously (Ohno-Shosaku et al., 2001). The cultures were kept at 36°C in 5% CO2 for 10-15 days before use.

Annotated activities:
1. activity of Plcb1 [cell-based assay, electrophysiology assay, knockout: PMID 15664177]
   part of: regulation of retrograde trans-synaptic signaling by endocanabinoid (occurs in GABA-ergic synapse (part of hippocampal formation)) [PMID 15664177]

Gene products: Plcb1